Glycolysis in Amanita muscaria (Fly agaric) (Agaricus muscarius)

Class: Carbohydrate degradation

Sub-pathway: pyruvate from D-glyceraldehyde 3-phosphate
Step 1 of 5: Glyceraldehyde-3-phosphate dehydrogenase, gene GPD, UniProt P55071, EC 1.2.1.12
  D-glyceraldehyde 3-phosphate + phosphate + NAD(+) = (2R)-3-phospho-glyceroyl phosphate + NADH + H(+) [RHEA:10300]
  Location: Cytoplasm
